Organism: Ralstonia pickettii (strain 12J)

Member: Bifunctional protein GlmU, gene glmU (Rpic_0061), UniProt B2UD47, EC 2.7.7.23, 2.3.1.157
  alpha-D-glucosamine 1-phosphate + acetyl-CoA = N-acetyl-alpha-D-glucosamine 1-phosphate + CoA + H(+) [RHEA:13725]
  N-acetyl-alpha-D-glucosamine 1-phosphate + UTP + H(+) = UDP-N-acetyl-alpha-D-glucosamine + diphosphate [RHEA:13509]
  Cofactors: Mg(2+)
  Location: Cytoplasm
  Evidence for the pathway: by sequence model
Member: UDP-3-O-acylglucosamine N-acyltransferase, gene lpxD (Rpic_1288), UniProt B2UBB1, EC 2.3.1.191
  a UDP-3-O-[(3R)-3-hydroxyacyl]-alpha-D-glucosamine + a (3R)-hydroxyacyl-[ACP] = a UDP-2-N,3-O-bis[(3R)-3-hydroxyacyl]-alpha-D-glucosamine + holo-[ACP] + H(+) [RHEA:53836]
  Function: Catalyzes the N-acylation of UDP-3-O-acylglucosamine using 3-hydroxyacyl-ACP as the acyl donor. Is involved in the biosynthesis of lipid A, a phosphorylated glycolipid that anchors the lipopolysaccharide to the outer membrane of the cell.
  Evidence for the pathway: by sequence model

Pathway: LPS lipid A biosynthesis (bacterial outer membrane biogenesis) in Ralstonia pickettii (strain 12J).
